Target: CERK
Organism: Homo sapiens
Identifier: Q8TCT0
Protein name: Ceramide kinase

Regulation collected from pathway and interaction resources:
1. Signalling regulators without a cited paper, each activates CERK: TBK1 [Wang]
2. PPARD (Peroxisome proliferator-activated receptor delta) induces transcription of CERK [ExTRI, GEREDB, NTNU.Curated; PMID 18565104]

Intercellular roles and location: intracellular, plasma membrane, receptor